# TIMM8A
Organism: Homo sapiens
Identifier: O60220
Protein name: Mitochondrial import inner membrane translocase subunit Tim8 A

Regulation collected from pathway and interaction resources:
1. Binding partners, no direction known: STAM [HPRD, Lit-BM-17, SPIKE; PMID 12745081, 16189514]; STAM2 [HINT, HuRI, IntAct; PMID 25910212, 25416956, 32296183]; TIMM13 [BioGRID, HINT, HPRD, IntAct, SPIKE; PMID 11875042, 11956200, 17353931, 33961781, 17145710]

Intercellular roles and location: intracellular